Ortholog: glucose/arabinose transport system permease protein
KEGG ortholog K10197
Symbol: glcT, araT

[Pathways]
ABC transporters (map02010)

[Functional classification]
KEGG Orthology (KO) > Brite Hierarchies > Protein families: signaling and cellular processes > Transporters
Transporters > ABC transporters, prokaryotic type > Saccharide, polyol, and lipid transporters > Glucose/arabinose transporter

[Cross-references]
COG: COG1175
TC: 3.A.1.1.13 3.A.1.1.14

[References]
Schneider E. ABC transporters catalyzing carbohydrate uptake. Res Microbiol 152:303-10 (2001) doi:10.1016/S0923-2508(01)01201-3
Elferink MG et al. Sugar transport in Sulfolobus solfataricus is mediated by two families of binding protein-dependent ABC transporters. Mol Microbiol 39:1494-503 (2001) doi:10.1046/j.1365-2958.2001.02336.x
Snijders AP et al. Reconstruction of central carbon metabolism in Sulfolobus solfataricus using a two-dimensional gel electrophoresis map, stable isotope labelling and DNA microarray analysis. Proteomics 6:1518-29 (2006) doi:10.1002/pmic.200402070
